Relations of Homo sapiens RPL36 in Comparative Toxicogenomics Database, through Pathway Commons
Pathway Commons computed the links between genes from records about chemicals. Many just mean that two genes share a chemical or a treatment in the cited papers.

RPL36 has its expression controlled by FGF2 [PMID 37664457].
RPL36 has its state changed by AQP7 [PMID 11972053, 32406909]; AQP9 [PMID 11972053, 19341753, 32406909]; AS3MT [PMID 28537708, 32406909]; CTSL [PMID 23968587, 32406909]; GSTO1 [PMID 16930657, 32406909]; OGA; PNP [PMID 12928150, 19248796, 32406909]; SLCO1B1 [PMID 16479312, 32406909].
RPL36 is affected by (-)-epigallocatechin 3-gallate [PMID 31195006]; 1-chloro-2,4-dinitrobenzene; 17beta-estradiol [PMID 23019147]; Arsenic [PMID 25304211]; Bisphenol B [PMID 34186270]; N(alpha)-methyl-L-tryptophan [PMID 31054353]; antimycin A [PMID 33512557]; aristolochic acid A [PMID 33212167]; arsenite(3-) [PMID 32406909]; azoxystrobin [PMID 33512557]; benzo[a]pyrene [PMID 27901495]; bisphenol A [PMID 30903817, 31601247, 34186270, 37567409]; caffeine [PMID 31195006]; chloropicrin [PMID 26352163]; cyclosporin A [PMID 20106945]; deguelin [PMID 33512557]; enzyme inhibitor [PMID 23301498]; fenpyroximate [PMID 33512557]; fulvestrant [PMID 31601247]; hydralazine [PMID 17183730]; ivermectin [PMID 32959892]; paracetamol [PMID 29067470]; perfluorononanoic acid [PMID 32588087]; picoxystrobin [PMID 33512557]; pyrimidifen [PMID 33512557].
RPL36 is affected by ribonucleotide; rotenone [PMID 33512557]; sodium arsenite [PMID 30528433]; sunitinib [PMID 31533062]; tebufenpyrad [PMID 33512557]; tris(2-butoxyethyl) phosphate [PMID 29024780]; valproic acid [PMID 17183730, 29154799].
RPL36 is in a complex with G3BP1.